Counteracting Chemoresistance with Metformin in Breast Cancers: Targeting Cancer Stem Cells
Counteracting Chemoresistance with Metformin in Breast Cancers: Targeting Cancer Stem Cells. Samson Mathews Samuel, et al. Cancers (Basel). 2020 Sep;12(9):2482. PMC7565921, F2

The molecular mediators and ‘direct’ anti-cancer/anti-tumor effects of metformin in breast cancers: (A) Metformin treatment-mediated adenosine monophosphate-activated protein kinase (AMPK) activation subsequently involves ‘AMPK-dependent’ inhibition of mTORC1, cellular-Myc (c-Myc), acetyl–CoA carboxylase (ACC), and NF-κB and pathways and/or activation of p53 pathway and double-stranded RNA specific endoribonuclease (DICER)-dependent pathways. The ‘AMPK-independent’ anti-cancer or anti-tumor effects of metformin reportedly require the activation of regulated DNA damage-1 (REDD1) and/or the inhibition of Rag GTPases and signal transducer and activator of transcription 3 (STAT3)-dependent mechanisms. (B) Both AMPK-dependent and independent mechanisms ultimately account for the reported in vitro, in vivo, and clinical anti-cancer effects of metformin that involve translational inactivation, cell-cycle arrest, inhibition of cellular proliferation and migration, activation of apoptotic cell death, inhibition of epithelial–mesenchymal transition (EMT), suppression of cancer invasiveness and metastasis, and counteracting multidrug/therapy resistance in breast cancers.
